4-hydroxy-2-nonenal-glutathione conjugate (cpd30778) in ModelSEED biochemistry

formula C19H32N3O8S, charge -1, mass 462.537; SMILES CCCCCC(O)C(CC=O)SC[C@H](NC(=O)CC[C@H]([NH3+])C(=O)[O-])C(=O)NCC(=O)[O-]; InChIKey NOKRNJLENDLSKM-HESLUPGFSA-M

Synonyms: (glutathion-S-yl)-4-hydroxy-2-nonenal

MetaCyc CPD-14704

Formed in:
- GSH + 4-hydroxy-2-nonenal <=> 4-hydroxy-2-nonenal-glutathione conjugate (rxn37744, EC 2.5.1.18)
Consumed in:
- H2O + 4-hydroxy-2-nonenal-glutathione conjugate <=> L-Glutamate + 4-hydroxy-2-nonenal-[Cys-Gly] conjugate (rxn37745, EC 3.4.19.9)